Organisms with evidence: Berberis stolonifera
Source: PlantCyc 17.0

Steps:
1. (R)-N-methylcoclaurine + dioxygen + a reduced [NADPH-hemoprotein reductase] => guattegaumerine + H2O + an oxidized [NADPH-hemoprotein reductase] (EC 1.14.19)
   enzyme: berbamunine synthase [Berberis stolonifera], encoded by CYP80A1; evidence: PMID 7892226. Note: Both the native and a recombinant protein have been purified. When assayed with the native protein, berbamunine was the major product, which accounts for 90% of dimeric alkaloids. However, when the recombinant protein was assayed, the dimeric alkaloid products contained 62% guattegaumerine and 38% berbamunine.
2. (R)-N-methylcoclaurine + (S)-N-methylcoclaurine + dioxygen + a reduced [NADPH-hemoprotein reductase] => berbamunine + H2O + an oxidized [NADPH-hemoprotein reductase] (EC 1.14.19.66)
   enzyme: berbamunine synthase [Berberis stolonifera], encoded by CYP80A1; evidence: PMID 7892226. Note: Both the native and a recombinant protein have been purified. When assayed with the native protein, berbamunine was the major product, which accounts for 90% of dimeric alkaloids. However, when the recombinant protein was assayed, the dimeric alkaloid products contained 62% guattegaumerine and 38% berbamunine.

Genes (1): CYP80A1

The pathway described above is: bisbenzylisoquinoline alkaloid biosynthesis

Identifier: PWY-5472
Pathway class: Isoquinoline and Benzylisoquinoline Alkaloid Biosynthesis
Linked pathways: (S)-N-methylcoclaurine -> (S)-reticuline biosynthesis I
Expected taxonomic range: Magnoliopsida
References: PMID 7892226

Summary:
Bisbenzylisoquinoline alkaloids are dimeric benzyltetrahydroisoquinoline alkaloids. The formation of the dimers is catalyzed by a cytochrome P450 enzyme, CYP80A1. The enzyme is unusual in that it is an oxidase rather than a monooxygenase. It catalyzes the region- and stereo-selective formation of a C-O phenol couple without incorporation of oxygen into the product. The CYP80A1 condenses two molecules of (R)-N-methylcoclaurine, or one each of (R)- and (S)- N-methylcoclaurine, intermediates of (S)-reticuline pathway, to form (R,R)-guattegaumerine or (R,S)-berbamunine, respectively.
